Organism: Clostridium tetani (strain Massachusetts / E88)

Sub-pathway: acetyl-CoA from acetate
Step 1 of 2: Acetate kinase, gene ackA (CTC_01240), UniProt Q895N2, EC 2.7.2.1
  acetate + ATP = acetyl phosphate + ADP [RHEA:11352]
  Cofactors: Mg(2+), Mn(2+)
  Location: Cytoplasm
  Function: Catalyzes the formation of acetyl phosphate from acetate and ATP. Can also catalyze the reverse reaction.
  Evidence for the pathway: by sequence model

Pathway: acetyl-CoA biosynthesis (metabolic intermediate biosynthesis) in Clostridium tetani (strain Massachusetts / E88).
